# mmu-miR-3102-3p

Organism: Mus musculus
Source: miRTarBase
Content: experimentally tested microRNA to target interactions; genes are those of the organism named

Weak evidence from HITS-CLIP, PMID 19536157 (1):
- Tnfrsf1b (tumor necrosis factor receptor superfamily, member 1b)

Weak evidence from HITS-CLIP, PMID 21258322 (28):
- Bcl11b (B cell leukemia/lymphoma 11B)
- Cplx3 (complexin 3)
- Idua (iduronidase, alpha-L)
- Slc47a2 (solute carrier family 47, member 2)
- Gm11545 (predicted gene 11545)
- Tyw1 (tRNA-yW synthesizing protein 1 homolog (S. cerevisiae))
- Lpcat2b (lysophosphatidylcholine acyltransferase 2B)
- Brat1 (BRCA1-associated ATM activator 1)
- Nme7 (NME/NM23 family member 7)
- Ptgfr (prostaglandin F receptor)
- Ighmbp2 (immunoglobulin mu DNA binding protein 2)
- Sox3 (SRY (sex determining region Y)-box 3)
- Bri3bp (Bri3 binding protein)
- Tmem38b (transmembrane protein 38B)
- Faah (fatty acid amide hydrolase)
- Stat1 (signal transducer and activator of transcription 1)
- Gas2l3 (growth arrest-specific 2 like 3)
- Prdx1 (peroxiredoxin 1)
- Nucleolin (nucleolin multifunctional protein)
- Usp29 (ubiquitin specific peptidase 29)
- Gm14137 (predicted gene 14137)
- Tfcp2l1 (transcription factor CP2-like 1)
- Rufy2 (RUN and FYVE domain-containing 2)
- Taf7 (TATA-box binding protein associated factor 7)
- Mrps24 (mitochondrial ribosomal protein S24)
- S1pr3 (sphingosine-1-phosphate receptor 3)
- Dnaja1 (DnaJ heat shock protein family (Hsp40) member A1)
- Eps15 (EGFR pathway substrate 15)

Weak evidence from HITS-CLIP, PMID 23142080 (4):
Cdh11, Ddit4l, Sparc, Zbtb5

Weak evidence from HITS-CLIP, PMID 23597149 (2):
Mcl1 Pigr

Weak evidence from HITS-CLIP, PMID 25083871 (4):
Nhsl2 Mbtps2 Rbms3 Erlin2
